Possible Homo sapiens genes, matched automatically to the figure's text: IRS1, GRB2, PTEN, NF1, PDK1, SLC38A9, CASTOR1, RHEB, ATF4, ATG13, ULK1, TFEB

Paper: PMC6335100
Pathway figure: Mechanistic target of rapamycin (mTOR) signaling network
